Cell wall polysaccharide biosynthesis in Mycobacterium tuberculosis (strain CDC 1551 / Oshkosh)

Class: Cell wall biogenesis

Member: Arabinogalactan biosynthesis recruiting protein MT3897, gene MT3897, UniProt P9WMS8
  Location: Cell inner membrane; Multi-pass membrane protein
  Function: Required for arabinosylation of arabinogalactan (AG), an essential component of the mycobacterial cell wall. Probably acts as an anchor protein recruiting AftA, the first arabinosyl transferase involved in AG biosynthesis.
  Evidence for the pathway: by similarity
Member: Decaprenyl-phosphate phosphoribosyltransferase, gene MT3913, UniProt P9WFR4, EC 2.4.2.45
  trans,octa-cis-decaprenyl phosphate + 5-phospho-alpha-D-ribose 1-diphosphate + H(+) => trans,octa-cis-decaprenylphospho-beta-D-ribofuranose 5-phosphate + diphosphate [RHEA:34067]
  Cofactors: Mg(2+)
  Location: Cell inner membrane; Multi-pass membrane protein
  Function: Involved in the biosynthesis of decaprenylphosphoryl arabinose (DPA) a precursor for arabinan synthesis in mycobacterial cell wall biosynthesis (By similarity). Catalyzes the transfer of a 5-phosphoribosyl residue from phosphoribose diphosphate (PRPP) to decaprenyl phosphate (DP) to form decaprenylphosphoryl-5-phosphoribose (DPPR) (By similarity).
  Evidence for the pathway: by similarity
Member: Decaprenylphosphoryl-5-phosphoribose phosphatase, gene MT3914, UniProt P9WI52, EC 3.1.3.111
  trans,octa-cis-decaprenylphospho-beta-D-ribofuranose 5-phosphate + H2O => trans,octa-cis-decaprenylphospho-beta-D-ribofuranose + phosphate [RHEA:80895]
  Location: Cell membrane; Multi-pass membrane protein
  Evidence for the pathway: by similarity
Member: Galactan 5-O-arabinofuranosyltransferase, gene aftA (MT3899.1), UniProt P9WN02, EC 2.4.2.46
  Adds an alpha-D-arabinofuranosyl group from trans,octacis-decaprenylphospho-beta-D-arabinofuranose at the 5-O-position of the eighth, tenth and twelfth galactofuranose unit of the galactofuranan chain of [beta-D-galactofuranosyl-(1->5)-beta-D-galactofuranosyl-(1->6)]14-beta-D-galactofuranosyl-(1->5)-beta-D-galactofuranosyl-(1->4)-alpha-L-rhamnopyranosyl-(1->3)-N-acetyl-alpha-D-glucosaminyl-diphospho-trans,octacis-decaprenol.
  Location: Cell membrane; Multi-pass membrane protein
  Evidence for the pathway: by similarity
Member: Alpha-(1->3)-arabinofuranosyltransferase, gene aftC (MT2747), UniProt P9WMZ6, EC 2.4.2.47
  Adds an alpha-D-arabinofuranosyl group from trans,octacis-decaprenylphospho-beta-D-arabinofuranose at the 3-O-position of an alpha-(1->5)-arabinofuranan chain attached to a beta-(1->5)-galactofuranan chain.
  Location: Cell membrane; Multi-pass membrane protein
Member: Decaprenylphosphoryl-beta-D-ribose oxidase, gene dprE1 (MT3898), UniProt P9WJF0, EC 1.1.98.3
  trans,octa-cis-decaprenylphospho-beta-D-ribofuranose + FAD + H(+) = trans,octa-cis-decaprenylphospho-beta-D-erythro-pentofuranosid-2-ulose + FADH2 [RHEA:33899]
  Regulation: Is inhibited by 8-nitro-benzothiazinones (BTZs) such as BTZ043 and PBTZ169; BTZs are a new class of antimycobacterial agents that kill M.tuberculosis in vitro, ex vivo, and in mouse models of tuberculosis. Is also inhibited by dinitrobenzamide derivatives (DNBs), which thus block formation of both cell-wall lipoarabinomannan and arabinogalactan via inhibition of decaprenyl-phospho-arabinose (DPA) synthesis; DNBs show high activity against intracellular growth of M.tuberculosis inside macrophages, including extensively drug resistant (XDR) strains. BTZs and DNBs are suicide inhibitors that act via covalent modification of DprE1; the essential nitro group of these compounds is reduced by DprE1 to a nitroso group, which then specifically reacts with Cys-387 of DprE1 to form an irreversible semimercaptal adduct. Many other compounds with diverse scaffolds were found to act as either covalent (e.g. nitroquinoxalines, nitroimidazoles) or non-covalent (e.g. the benzothiazole derivative TCA1, the 2-carboxyquinoxaline Ty38C, 8-pyrrole-benzothiazinones, 1,4-azaindoles, pyrazolopyridones, 4-aminoquinolone piperidine amides) DprE1 inhibitors.
  Location: Periplasm
  Function: Component of the DprE1-DprE2 complex that catalyzes the 2-step epimerization of decaprenyl-phospho-ribose (DPR) to decaprenyl-phospho-arabinose (DPA), a key precursor that serves as the arabinose donor required for the synthesis of cell-wall arabinans. DprE1 catalyzes the first step of epimerization, namely FAD-dependent oxidation of the C2' hydroxyl of DPR to yield the keto intermediate decaprenyl-phospho-2'-keto-D-arabinose (DPX). The intermediate DPX is then transferred to DprE2 subunit of the epimerase complex, most probably through a 'substrate channel' at the interface of DprE1-DprE2 complex. Can also use farnesyl-phosphoryl-beta-D-ribofuranose (FPR) as substrate in vitro.
  Function: DprE1 is a highly vulnerable and fully validated tuberculosis drug target.
  Evidence for the pathway: by similarity
Member: Decaprenylphosphoryl-2-keto-beta-D-erythro-pentose reductase, gene dprE2 (MT3899), UniProt P9WGS8, EC 1.1.1.333
  trans,octa-cis-decaprenylphospho-beta-D-arabinofuranose + NAD(+) = trans,octa-cis-decaprenylphospho-beta-D-erythro-pentofuranosid-2-ulose + NADH + H(+) [RHEA:33895]
  Location: Periplasm
  Evidence for the pathway: by similarity
Member: UDP-galactopyranose mutase, gene glf (MT3916), UniProt P9WIQ0, EC 5.4.99.9
  UDP-alpha-D-galactose = UDP-alpha-D-galactofuranose [RHEA:24132]
  Cofactors: FAD
  Function: Catalyzes the interconversion through a 2-keto intermediate of uridine diphosphogalactopyranose (UDP-GalP) into uridine diphosphogalactofuranose (UDP-GalF) which is a key building block for cell wall construction in Mycobacterium tuberculosis.
Member: Galactofuranosyltransferase GlfT1, gene glfT1 (MT3891), UniProt P9WMX2, EC 2.4.1.287
  alpha-L-rhamnosyl-(1->3)-N-acetyl-alpha-D-glucosaminyl-diphospho-trans,octa-cis-decaprenol + 2 UDP-alpha-D-galactofuranose = beta-D-galactofuranosyl-(1->5)-beta-D-galactofuranosyl-(1->4)-alpha-L-rhamnosyl-(1->3)-N-acetyl-alpha-D-glucosaminyl-diphospho-trans,octa-cis-decaprenol + 2 UDP + 2 H(+) [RHEA:34379]
  Location: Cell membrane. Secreted, cell wall
  Function: Involved in the biosynthesis of the arabinogalactan (AG) region of the mycolylarabinogalactan-peptidoglycan (mAGP) complex, an essential component of the mycobacterial cell wall. Catalyzes the transfer of the first two galactofuranosyl (Galf) units from UDP-galactofuranose (UDP-Galf) onto the rhamnosyl-GlcNAc-diphospho-decaprenol (Rha-GlcNAc-PP-C50) acceptor, yielding galactofuranosyl-galactofuranosyl-rhamnosyl-GlcNAc-diphospho-decaprenol (Galf-Galf-Rha-GlcNAc-PP-C50). Thus, GlfT1 is the initiator of galactan synthesis, while GlfT2 continues with the subsequent polymerization events.
  Evidence for the pathway: by similarity
Member: Decaprenyl-phosphate N-acetylglucosaminephosphotransferase, gene wecA (MT1341), UniProt P9WMW4, EC 2.7.8.35
  trans,octa-cis-decaprenyl phosphate + UDP-N-acetyl-alpha-D-glucosamine = N-acetyl-alpha-D-glucosaminyl-1-diphospho-trans,octa-cis-decaprenol + UMP [RHEA:34071]
  Cofactors: Mg(2+), Mn(2+)
  Location: Cell membrane; Multi-pass membrane protein
